L-valine biosynthesis in Leptospira biflexa serovar Patoc (strain Patoc 1 / ATCC 23582 / Paris)

Class: Amino-acid biosynthesis

Sub-pathway: L-valine from pyruvate
Step 2 of 4: Ketol-acid reductoisomerase (NADP(+)), gene ilvC (LEPBI_I0708), UniProt B0SL33, EC 1.1.1.86
  (2R)-2,3-dihydroxy-3-methylbutanoate + NADP(+) = (2S)-2-acetolactate + NADPH + H(+) [RHEA:22068]
  (2R,3R)-2,3-dihydroxy-3-methylpentanoate + NADP(+) = (S)-2-ethyl-2-hydroxy-3-oxobutanoate + NADPH + H(+) [RHEA:13493]
  Cofactors: Mg(2+)
  Evidence for the pathway: by sequence model
